SR18292
Mus musculus, Comparative Toxicogenomics Database, MeSH C000710175

Effects on cell and tissue processes:
- SR18292 inhibits the reaction [HSPA12A protein inhibits the reaction [Bupivacaine results in decreased cellular metabolic process]], in Myoblasts, Cell Line (PMID 34793778)
- SR18292 inhibits the reaction [HSPA12A protein inhibits the reaction [Bupivacaine results in decreased mitochondrion]], in Myoblasts, Cell Line, Mitochondria (PMID 34793778)
